Regulon: FadR regulon
Organism: Shewanella sp W3-18-1
Source: RegPrecise 3
Regulator type: Transcription factor
Regulation mode: repressor (activator)
Size: 7 genes in 6 operons
Method: comparative genomics reconstruction; positions are relative to the first gene's start codon
Biological process: Fatty acid degradation
Effector: Palmitoyl-CoA; Oleoyl-CoA
Regulator family: GntR/Others
Regulator locus tag: Sputw3181_2342
Regulog: FadR - Shewanellaceae

Regulated operons:
- SO4716. Site: AACTGGCCAGACCTGTT at -92 (score 5.3). Genes: SO4716 (Sputw3181_0077): Acetyltransferase, GNAT family.
- fadI-fadJ. Site: TAATGGTCAGACCTGTT at -114 (score 5.2). Genes: fadI (Sputw3181_1548): FadI component of anaerobic fatty acid oxidation complex; fadJ (Sputw3181_1549): FadJ component of anaerobic fatty acid oxidation complex.
- fadL. Sites: GTCTGGCCAGACCATTT at -187 (score 4.8); ATCTGGTCGGACTTGTT at -104 (score 5.1). Genes: fadL (Sputw3181_1538): Long-chain fatty acid transport protein.
- SO0572. Site: TTCTGGACTGACCAGTA at -29 (score 4.5). Genes: SO0572 (Sputw3181_0637): Enoyl-CoA hydratase (EC 4.2.1.17).
- fadR. Site: CTCTGGTATGATCAGTG at -26 (score 3.4). Genes: fadR (Sputw3181_2342): Transcriptional regulator for fatty acid degradation FadR, GntR family.
- fadE. Site: CACAGGTCTGACCACAA at -94 (score 4.2). Genes: fadE (Sputw3181_2234): Acyl-CoA dehydrogenase, short-chain specific (EC 1.3.99.2).
